Dpyd (MGI:MGI:2139667)
GO-CAM causal activity model. Organism: Mus musculus.

Annotated activities:
- Dpyd has dihydropyrimidine dehydrogenase (NADP+) activity [direct assay: PMID 12651209]
- Dpyd acts causally upstream of or within pyrimidine nucleobase catabolic process [direct assay: PMID 12651209]
Other statements:
- Dpyd (located in cytosol) [direct assay: PMID 12651209]